MNXR177302: RXN-8737.c

Reaction: (-)-deoxypodophyllotoxin (MNXM11338) + H(+) (MNXM1) + O2 (MNXM735438) + NADPH (MNXM738702) = podophyllotoxin (MNXM12703) + NADP(+) (MNXM5) + H2O (WATER)
Mass and charge balanced.
EC numbers: 1.14.-.-

The same reaction in each source database:
- ModelSEED rxn25115 (RXN-8737.c): NADPH + O2 + H+ + Deoxypodophyllotoxin = H2O + NADP + Podophyllotoxin
